IGHA2 (immunoglobulin heavy constant alpha 2 (A2m marker))
Signalling relations curated in SPIKE. Organism: Homo sapiens.

Interacts with: CDK14 (Y2H) [PMID 17145710, 17353931]; CDK2AP1 (Y2H) [PMID 17145710, 17353931]; NUAK1 (Y2H) [PMID 17145710, 17353931]